More than just a T-box: the role of T-bet as a possible biomarker and therapeutic target in autoimmune diseases
More than just a T-box: the role of T-bet as a possible biomarker and therapeutic target in autoimmune diseases. Niannian Ji, et al. Immunotherapy. ;3(3):435-441. PMC3160828, F1

(A) T-bet is a key regulator of the Th1 differentiation of CD4+ T cells. Once induced by the IFN-γ–STAT1 signaling pathway, T-bet promotes the transcription of IFN-γ and induces Runx3 and IL-12Rβ2 expression. IFN-γ can also enhance T-bet expression in a positive-feedback loop. Runx3 maintains the maximal production of IFN-γ and silences the IL-4-encoding gene. The completion of Th1 development requires IL-12–STAT4 signaling as well as the suppression of the Th2 differentiation-related transcription factor GATA-3 by T-bet. (B) T-bet is involved in the early induction of IFN-γ in the development of cytotoxic CD8+ effector T cells. Upon stimulation via the TCR, T-bet is induced and subsequently induces the transcription of IFN-γ. The transcription factor, Runx3, induces Eomes and then synergistically induces and maintains the production of IFN-γ, as well as the expression of granzyme B and perforin.Eomes: Eomesodermin; IFN-γR: IFN-γ receptor; IL-12Rβ2: IL-12 receptor β2; TCR: T-cell receptor.

Text mining of the figure suggests these Homo sapiens genes: STAT1, GATA3, IL12RB2, RUNX3, STAT4, EOMES, IL12RB1, CD4
Text mining of the figure suggests these Mus musculus genes: Stat1, Runx3, Stat4, Eomes, Il12rb1, Cd4
